# CymR regulon

Organism: Staphylococcus aureus subsp. aureus N315
Source: RegPrecise 3
Regulator type: Transcription factor
Regulation mode: repressor
Size: 21 genes in 12 operons
Method: comparative genomics reconstruction; positions are relative to the first gene's start codon

Regulated operons:
Operon tcyP
  Site: TTATTCTTAGCATACTAGTCGGAATTA at -54 (score 5.8)
  tcyP (SA0368): L-cystine uptake protein tcyP
Operon tcyA-tcyB-tcyC
  Site: TTATTCCGATTAGAATAATAAGAATAA at -40 (score 6.2)
  tcyA (SA2202): L-cystine uptake ABC transporter, L-cystine-binding protein TcyA
  tcyB (SA2201): L-cystine uptake ABC transporter, permease protein TcyB
  tcyC (SA2200): L-cystine uptake ABC transporter, ATP-binding protein TcyC
Operon ssuB-ssuA-ssuC-SA0169
  Site: TAATTCCTATTAAAATAGTAGGGATTA at -41 (score 6)
  ssuB (SA0166): sulfonate ABC transporter, ATPase component
  ssuA (SA0167): sulfonate ABC transporter, substrate-binding component
  ssuC (SA0168): sulfonate ABC transporter, permease component
  SA0169: putative acyl-CoA dehydrogenase
Operon SA2080
  Site: TAAAGTCGAGTGTTAAACTAGGAATAA at -62 (score 4.6)
  SA2080: putative acyl-CoA dehydrogenase
Operon SA1850
  Site: TAATACATACTAAACTTATCGGAAATG at -40 (score 5.2)
  SA1850: putative transporter for thiosulphate
Operon SA0198
  Site: TAATCTTGAGTAGATTACTATGATATA at -77 (score 4.8)
  SA0198: oligopeptide transport ATP-binding protein
Operon SA0165
  Site: GTAATCCGATAAGAATTATAGTAATAT at -59 (score 4.9)
  SA0165: hypothetical protein
Operon metN2-metP2-metQ2
  Site: TTATTCCTAGTGGATTAATAAGAATTT at -42 (score 5.8)
  metN2 (SA0420): methionine ABC transporter paralog, ATP-binding protein MetN2
  metP2 (SA0421): methionine ABC transporter paralog, permease protein MetP2
  metQ2 (SA0422): methionine ABC transporter paralog, substrate-binding protein MetQ2
Operon luxS
  Site: GAATTATTACTTATTCTATCGGTTTTA at -244 (score 4.8)
  luxS (SA1936): S-ribosylhomocysteinase
Operon mccA-mccB
  Site: TAATTCTTATCTGAAAAGTAAGAATTA at -88 (score 5.8)
  mccA (SA0418): cystathionine beta-synthase
  mccB (SA0419): cystathionine gamma-lyase
Operon cysK
  Site: TATATCCGATAAATAAACTAAGATTTC at -55 (score 5.1)
  cysK (SA0471): cysteine synthase
Operon cysJ-sirC
  Site: TAATAAATAGTAAATAAATAAAAAATA at -257 (score 4.7)
  cysJ (SA2413): sulfite reductase [NADPH] flavoprotein, alpha-component
  sirC (SA2412): Precorrin-2 dehydrogenase

Biological process: Cysteine metabolism
Effector: O-acetyl-L-serine; CysK, cysteine synthetase
Regulator family: Rrf2
Regulator locus tag: SA1453
Regulog: CymR - Staphylococcaceae
